# Methapyrilene H1-Antihistamine Action (SMP0058741, PW059667)

Organism: Homo sapiens
Category: Metabolite Pathway / Drug Action

## Summary
Methapyrilene is a first-generation ethylenediamine H1-antihistamine. H1-antihistamines interfere with the agonist action of histamine at the H1 receptor and are administered to attenuate inflammatory process in order to treat conditions such as allergic rhinitis, allergic conjunctivitis, and urticaria. Reducing the activity of the NF-κB immune response transcription factor through the phospholipase C and the phosphatidylinositol (PIP2) signalling pathways also decreases antigen presentation and the expression of pro-inflammatory cytokines, cell adhesion molecules, and chemotactic factors. Furthermore, lowering calcium ion concentration leads to increased mast cell stability which reduces further histamine release. First-generation antihistamines readily cross the blood-brain barrier and cause sedation and other adverse central nervous system (CNS) effects (e.g. nervousness and insomnia). Second-generation antihistamines are more selective for H1-receptors of the peripheral nervous system (PNS) and do not cross the blood-brain barrier. Consequently, these newer drugs elicit fewer adverse drug reactions. Methapyrilene, formerly marketed in many drug products, was shown to be a potent carcinogen. Manufacturers voluntarily withdrew methapyriline drug products from the market in May and June 1979 (DB04819).

## Proteins
Gβ (GNB1, P62873); Protein kinase C beta type (PRKCB, P05771); Inositol 1,4,5-trisphosphate receptor type 1 (ITPR1, Q14643); Guanine nucleotide-binding protein G(q) subunit alpha (GNAQ, P50148); 1-phosphatidylinositol 4,5-bisphosphate phosphodiesterase beta-1 (PLCB1, Q9NQ66); Gγ (GNG2, P59768); Nuclear factor NF-kappa-B p105 subunit (NFKB1, P19838); Histamine H1 receptor (HRH1, P35367)

## Metabolites
1,2-diacyl-sn-glycerol; Calcium; Guanosine diphosphate; Guanosine triphosphate; Histamine; Inositol 1,4,5-trisphosphate; Methapyrilene; Water; phosphatidylinositol 4,5-bisphosphate

## Reactions and transport
1. Transport: Calcium [Endoplasmic Reticulum] => Calcium [Cytoplasm]; transporter: Inositol 1,4,5-trisphosphate receptor type 1 (ITPR1)
2. Histamine H1 receptor (Homo sapiens)_Gαq (Homo sapiens)_Guanosine diphosphate_Gβγ (Homo sapiens) (HRH1, GNAQ, GNB1, GNG2) => Histamine_Histamine H1 receptor (Homo sapiens) (HRH1) + Guanosine triphosphate_Gαq (Homo sapiens) (GNAQ) + Gβγ (GNB1, GNG2); in Cell Membrane
3. Water + phosphatidylinositol 4,5-bisphosphate => 1,2-diacyl-sn-glycerol + Inositol 1,4,5-trisphosphate; catalyst: 1-phosphatidylinositol 4,5-bisphosphate phosphodiesterase beta-1 (PLCB1); in Cell Membrane

## Regulation
[Guanosine triphosphate:Gαq] activates (+) Phospholipase C, beta 1
Histamine activates (+) [Histamine H1 receptor:Gαq:Guanosine diphosphate:Gβγ]
1,2-Diacyl-sn-glycerol activates (+) protein kinase C beta
Inositol 1,4,5-trisphosphate activates (+) Inositol 1,4,5-trisphosphate receptor type 1 (ITPR1)
protein kinase C beta activates (+) Nuclear factor NF-kappa-B p105 subunit (NFKB1)
Calcium activates (+) protein kinase C beta
Methapyrilene inhibits (-) [Histamine:Histamine H1 receptor]

## Linked pathways
Mast Cells Release Histamine via Histamine

## References
PMID 22035879, PMID 7913608, PMID 2174351, PMID 7403848, PMID 11118617, PMID 10760467, PMID 9628581, PMID 27108799, PMID 3095147, PMID 16710414, PMID 10833460, PMID 17974005